# Cyclic di-GMP phosphodiesterase Gmr (gmr, b1285, UniProt P77334)

Organism: Escherichia coli K-12 MG1655
EC: 3.1.4.52
General function: Signal transduction mechanisms
Specific function: Part of a 2 protein system that seems to be dedicated to transcription of csgD. This protein decreases csgD transcription and thus decreases expression of adhesive curli fimbriae genes csgEFG, csgBAC/ymaD and adrA (yaic). Activity of this protein is antagonized by the diguanylate cyclase YdaM. In vitro has c-di-GMP phosphodiesterase activity. Cyclic-di-GMP is a second messenger which controls cell surface-associated traits in bacteria

## Reactions
3',5'-Cyclic diGMP + Water + Cyclic di-3',5'-guanylate <=> Linear dimeric GMP

## Metabolites
Cyclic di-3',5'-guanylate; Water

## Gene Ontology
Function: molecular transducer activity; signal transducer activity
Process: biological regulation; regulation of biological process; regulation of cellular process; regulation of gene expression; regulation of macromolecule metabolic process; regulation of metabolic process; regulation of transcription; regulation of transcription, DNA-dependent; signal transduction

## References
PMID 9097039, PMID 9278503, PMID 16738553, PMID 19332833, PMID 17010156